Gramicidin S biosynthesis in Aneurinibacillus migulanus (Bacillus migulanus)

Class: Antibiotic biosynthesis

Member: Gramicidin S synthase 1, gene grsA, UniProt P0C061, EC 5.1.1.11
  L-phenylalanine + ATP + H2O = D-phenylalanine + AMP + diphosphate + H(+) [RHEA:20201]
  Cofactors: pantetheine 4'-phosphate
Member: Gramicidin S synthase 2, gene grsB, UniProt P0C063
  Cofactors: pantetheine 4'-phosphate
  Function: This protein is a multifunctional enzyme, able to activate and polymerize the amino acids Pro, Val, Orn and Leu. Activation sites for these AA consist of individual domains.
Member: Gramicidin S biosynthesis protein GrsT, gene grsT, UniProt P14686, EC 3.1.2.-
  Function: Probable thioesterase involved in the biosynthesis of gramicidin S.
